# Glucosylceramidase (gene GBA, UniProt P04062, HMDBP01795, locus 1q21); also called Acid beta-glucosidase, Alglucerase, Beta-glucocerebrosidase, D-glucosyl-N-acylsphingosine glucohydrolase, Imiglucerase

Organism: Homo sapiens
Type: enzyme
EC: 3.2.1.45, 2.4.1.-, 3.2.1.-, 3.2.1.46
Location: Peripheral membrane protein; Lysosome membrane; Lumenal side
General function: Involved in catalytic activity
Domains: Glyco_hydro_30 (PF02055)

## Reactions
D-glucosyl-N-acylsphingosine + Water = D-Glucose + N-acylsphingosine (experimental data)
beta-D-Glucosyl-(1<->1)-ceramide + Water = D-Glucose + N-Acylsphingosine (experimental data; R01498)

## Pathways
Fabry disease (SMP00525); Gaucher Disease (SMP00349); Globoid Cell Leukodystrophy (SMP00348); Krabbe disease (SMP00526); Lysosome (map04142); Metachromatic Leukodystrophy (MLD) (SMP00347); Other glycan degradation (map00511); sphingolipid metabolism; Starch and sucrose metabolism (map00500)

## Associated metabolites
Glucosylsphingosine; Cellobiose; D-Glucose; Water; alpha-D-Glucose; Cer(d18:1/12:0); Cer(d18:1/18:1(9Z)); Cer(d18:1/16:0); Cer(d18:1/18:0); Cer(d18:1/20:0); Cer(d18:1/22:0); Cer(d18:1/24:1(15Z)); Cer(d18:1/26:0); Cer(d18:1/24:0); Cer(d18:1/25:0); GlcCer(d18:1/12:0); GlcCer(d18:1/9Z-18:1); GlcCer(d18:1/16:0); GlcCer(d18:1/18:0); GlcCer(d18:1/20:0); GlcCer(d18:1/22:0); GlcCer(d18:1/24:1(15Z)); GlcCer(d18:1/26:1(17Z)); GlcCer(d18:1/26:0); GlcCer(d18:1/25:0); 3-O-Sulfogalactosylceramide (d18:1/24:0); Galabiosylceramide (d18:1/9Z-18:1); Galabiosylceramide (d18:1/16:0); Galabiosylceramide (d18:1/18:0); Galabiosylceramide (d18:1/20:0); Galabiosylceramide (d18:1/22:0); Galabiosylceramide (d18:1/24:1(15Z)); Galabiosylceramide (d18:1/26:1(17Z)); Galabiosylceramide (d18:1/26:0); Galabiosylceramide (d18:1/24:0); Galabiosylceramide (d18:1/25:0); LacCer(d18:1/12:0); LacCer(d18:1/24:1(15Z)); LacCer(d18:1/26:1(17Z)); LacCer(d18:1/26:0); LacCer(d18:1/25:0); Trihexosylceramide (d18:1/12:0); Trihexosylceramide (d18:1/9Z-18:1); Trihexosylceramide (d18:1/16:0); Trihexosylceramide (d18:1/18:0); Trihexosylceramide (d18:1/20:0); Trihexosylceramide (d18:1/22:0); Trihexosylceramide (d18:1/24:1(15Z)); Trihexosylceramide (d18:1/26:1(17Z)); Trihexosylceramide (d18:1/24:0); Trihexosylceramide (d18:1/25:0); Tetrahexosylceramide (d18:1/12:0); Tetrahexosylceramide (d18:1/9Z-18:1); Tetrahexosylceramide (d18:1/16:0); Tetrahexosylceramide (d18:1/18:0); Tetrahexosylceramide (d18:1/20:0); Tetrahexosylceramide (d18:1/22:0); Tetrahexosylceramide (d18:1/24:1(15Z)); Tetrahexosylceramide (d18:1/26:1(17Z)); Tetrahexosylceramide (d18:1/26:0); Tetrahexosylceramide (d18:1/24:0); Tetrahexosylceramide (d18:1/25:0); GlcCer(d18:1/24:0); LacCer(d18:1/16:0); Dihydroceramide; Cer(t18:0/16:0); Galactosylceramide (d18:1/16:0); Galactosylceramide (d18:1/18:0); Galactosylceramide (d18:1/20:0); Galactosylceramide (d18:1/22:0); Galactosylceramide (d18:1/24:1(15Z)); Galactosylceramide (d18:1/26:1(17Z)); Galactosylceramide (d18:1/18:1(9Z)); LacCer(d18:1/18:0); Lactosyceramide (d18:1/18:1(9Z)); LacCer(d18:1/22:0); LacCer(d18:1/24:0); Inositol-P-ceramide; Mannosyl-diinositol-phosphorylceramide; Mannosyl-inositol-phosphorylceramide; 3-O-Sulfogalactosylceramide (d18:1/12:0); 3-O-Sulfogalactosylceramide (d18:1/14:0); 3-O-Sulfogalactosylceramide (d18:1/16:0); 3-O-Sulfogalactosylceramide (d18:1/18:0); 3-O-Sulfogalactosylceramide (d18:1/20:0); 3-O-Sulfogalactosylceramide (d18:1/22:0); 3-O-Sulfogalactosylceramide (d18:1/18:1(9Z)); 3-O-Sulfogalactosylceramide (d18:1/24:1(15Z)); 3-O-Sulfogalactosylceramide (d18:1/26:1(17Z)); Galactosylceramide (d18:1/12:0); Galactosylceramide (d18:1/14:0); Cer(d18:1/23:0); Cer(d18:0/12:0); Cer(d18:0/14:0); Cer(d18:0/16:0); Cer(d18:0/18:0); Cer(d18:0/18:1(11Z)); Cer(d18:0/18:1(9Z)); Cer(d18:0/20:0); Cer(d18:0/22:0); Cer(d18:0/22:1(13Z)); Cer(d18:0/23:0); Cer(d18:0/24:0); Cer(d18:0/24:1(15Z)); Cer(d18:0/25:0); Cer(d18:0/26:0); Cer(d18:0/26:1(17Z)); Cer(d18:1/14:0); Cer(d18:1/18:1(11Z)); Cer(d18:1/22:1(13Z)); Glucose 1-phosphate

## Gene Ontology
Biological process: negative regulation of interleukin-6 production; negative regulation of inflammatory response; cell death; phospholipid metabolic process; sphingosine biosynthetic process; carbohydrate metabolic process; lysosome organization; ceramide biosynthetic process; negative regulation of MAP kinase activity; termination of signal transduction; glucosylceramide catabolic process; cellular response to tumor necrosis factor; positive regulation of protein dephosphorylation
Cellular component: lysosomal lumen; lysosomal membrane
Component: intracellular membrane-bounded organelle; membrane-bounded organelle; organelle; lysosome; lytic vacuole; vacuole
Function: cation binding; glucosylceramidase activity; hydrolase activity, hydrolyzing o-glycosyl compounds; hydrolase activity, acting on glycosyl bonds; hydrolase activity; catalytic activity; ion binding; binding
Molecular function: receptor binding; cation binding; glucosylceramidase activity
Process: metabolic process; primary metabolic process; carbohydrate metabolic process; cellular process; cellular component organization at cellular level; organelle organization; lysosome organization; vacuole organization; sphingolipid metabolic process; lipid metabolic process; cellular lipid metabolic process; membrane lipid metabolic process

## References
PMID 19159218, PMID 14702039, PMID 15489334, PMID 16710414, PMID 17897319, PMID 12754519, PMID 9331372, PMID 3864160, PMID 3001061, PMID 2914709, PMID 1572652, PMID 8294033, PMID 3359914, PMID 3687939, PMID 6091633, PMID 3353383, PMID 3456607, PMID 7908905, PMID 10781797, PMID 19286695, PMID 12792654, PMID 15817452, PMID 16293621, PMID 17139081, PMID 17187079, PMID 8118460, PMID 8889578, PMID 10527671, PMID 10649495, PMID 1974409, PMID 1972019, PMID 8432537, PMID 7916532, PMID 8112750, PMID 8076951, PMID 8790604, PMID 7627184, PMID 7627192, PMID 8937765, PMID 8829654, PMID 8829663, PMID 8889591, PMID 8780099, PMID 9182788, PMID 9217217, PMID 9279145, PMID 9153297, PMID 9061570, PMID 9040001, PMID 9554454, PMID 9683600, PMID 9637431, PMID 9516376, PMID 9851895, PMID 9650766, PMID 9554746, PMID 10206680, PMID 10340647, PMID 10360404, PMID 10744424, PMID 10352942, PMID 10447266, PMID 10796875, PMID 11992489, PMID 11933202, PMID 12204005, PMID 12847165, PMID 15292921, PMID 15826241, PMID 15605411, PMID 16148263, PMID 17620502, PMID 18332251, PMID 19846850